alisol C 23-acetate
Rattus norvegicus, Comparative Toxicogenomics Database, MeSH C457234

Interactions in context:
- [alisol A co-treated with alisol A 24-acetate co-treated with alisol B co-treated with alisol B 23-acetate co-treated with alisol C 23-acetate co-treated with alisol F co-treated with alisol F 24-acetate] results in decreased expression of ARRDC3 mRNA (PMID 33035272)
- [alisol A co-treated with alisol A 24-acetate co-treated with alisol B co-treated with alisol B 23-acetate co-treated with alisol C 23-acetate co-treated with alisol F co-treated with alisol F 24-acetate] results in increased expression of CHAC1 mRNA (PMID 33035272)
- [alisol A co-treated with alisol A 24-acetate co-treated with alisol B co-treated with alisol B 23-acetate co-treated with alisol C 23-acetate co-treated with alisol F co-treated with alisol F 24-acetate] results in decreased expression of CYP4A2 mRNA (PMID 33035272)
- [alisol A co-treated with alisol A 24-acetate co-treated with alisol B co-treated with alisol B 23-acetate co-treated with alisol C 23-acetate co-treated with alisol F co-treated with alisol F 24-acetate] results in increased expression of FABP12 mRNA (PMID 33035272)
- [alisol A co-treated with alisol A 24-acetate co-treated with alisol B co-treated with alisol B 23-acetate co-treated with alisol C 23-acetate co-treated with alisol F co-treated with alisol F 24-acetate] results in increased expression of FAM13A mRNA (PMID 33035272)
- [alisol A co-treated with alisol A 24-acetate co-treated with alisol B co-treated with alisol B 23-acetate co-treated with alisol C 23-acetate co-treated with alisol F co-treated with alisol F 24-acetate] results in decreased expression of GGT1 mRNA (PMID 33035272)
- [alisol A co-treated with alisol A 24-acetate co-treated with alisol B co-treated with alisol B 23-acetate co-treated with alisol C 23-acetate co-treated with alisol F co-treated with alisol F 24-acetate] results in increased expression of GREB1L mRNA (PMID 33035272)
- [alisol A co-treated with alisol A 24-acetate co-treated with alisol B co-treated with alisol B 23-acetate co-treated with alisol C 23-acetate co-treated with alisol F co-treated with alisol F 24-acetate] results in increased expression of HBA-A3 mRNA (PMID 33035272)
- [alisol A co-treated with alisol A 24-acetate co-treated with alisol B co-treated with alisol B 23-acetate co-treated with alisol C 23-acetate co-treated with alisol F co-treated with alisol F 24-acetate] results in increased expression of INSIG1 mRNA (PMID 33035272)
- [alisol A co-treated with alisol A 24-acetate co-treated with alisol B co-treated with alisol B 23-acetate co-treated with alisol C 23-acetate co-treated with alisol F co-treated with alisol F 24-acetate] results in decreased expression of KRT20 mRNA (PMID 33035272)
- [alisol A co-treated with alisol A 24-acetate co-treated with alisol B co-treated with alisol B 23-acetate co-treated with alisol C 23-acetate co-treated with alisol F co-treated with alisol F 24-acetate] results in decreased expression of LOX mRNA (PMID 33035272)
- [alisol A co-treated with alisol A 24-acetate co-treated with alisol B co-treated with alisol B 23-acetate co-treated with alisol C 23-acetate co-treated with alisol F co-treated with alisol F 24-acetate] results in increased expression of MAPK7 mRNA (PMID 33035272)
- [alisol A co-treated with alisol A 24-acetate co-treated with alisol B co-treated with alisol B 23-acetate co-treated with alisol C 23-acetate co-treated with alisol F co-treated with alisol F 24-acetate] results in increased expression of MCPT10 mRNA (PMID 33035272)
- [alisol A co-treated with alisol A 24-acetate co-treated with alisol B co-treated with alisol B 23-acetate co-treated with alisol C 23-acetate co-treated with alisol F co-treated with alisol F 24-acetate] results in increased expression of MPP7 mRNA (PMID 33035272)
- [alisol A co-treated with alisol A 24-acetate co-treated with alisol B co-treated with alisol B 23-acetate co-treated with alisol C 23-acetate co-treated with alisol F co-treated with alisol F 24-acetate] results in decreased expression of MYBL1 mRNA (PMID 33035272)
- [alisol A co-treated with alisol A 24-acetate co-treated with alisol B co-treated with alisol B 23-acetate co-treated with alisol C 23-acetate co-treated with alisol F co-treated with alisol F 24-acetate] results in increased expression of NOCT mRNA (PMID 33035272)
- [alisol A co-treated with alisol A 24-acetate co-treated with alisol B co-treated with alisol B 23-acetate co-treated with alisol C 23-acetate co-treated with alisol F co-treated with alisol F 24-acetate] results in decreased expression of NR1D1 mRNA (PMID 33035272)
- [alisol A co-treated with alisol A 24-acetate co-treated with alisol B co-treated with alisol B 23-acetate co-treated with alisol C 23-acetate co-treated with alisol F co-treated with alisol F 24-acetate] results in decreased expression of S100A9 mRNA (PMID 33035272)
- [alisol A co-treated with alisol A 24-acetate co-treated with alisol B co-treated with alisol B 23-acetate co-treated with alisol C 23-acetate co-treated with alisol F co-treated with alisol F 24-acetate] results in decreased expression of VXN mRNA (PMID 33035272)

Effects on cell and tissue processes:
- [[alisol A co-treated with alisol A 24-acetate co-treated with alisol B co-treated with alisol B 23-acetate co-treated with alisol C 23-acetate co-treated with alisol F co-treated with alisol F 24-acetate] results in increased negative regulation of cholesterol biosynthetic process] which results in decreased abundance of Cholesterol, in Serum (PMID 33035272)
- [[alisol A co-treated with alisol A 24-acetate co-treated with alisol B co-treated with alisol B 23-acetate co-treated with alisol C 23-acetate co-treated with alisol F co-treated with alisol F 24-acetate] results in increased negative regulation of cholesterol biosynthetic process] which results in decreased abundance of Cholesterol, LDL, in Serum (PMID 33035272)
